# Pegnivacogin sodium (USAN)
KEGG drug D10150

Properties
Formula: C327H391F11N114Na31O213P31. (C2H4O)n
Type: RNA aptamer

Efficacy
Anticoagulant

Targets
F9

Pathways of the targets
Complement and coagulation cascades (hsa04610)

Classification
Target-based classification of drugs > Enzymes > Hydrolases (EC3) > Serine peptidases > F9

Comment
Chemical structure group: DG01399

Cross-references
PubChem: 135626868
